Reaction: N(6)-methyl-L-lysyl(20)-[histone H4] + S-adenosyl-L-methionine = N(6),N(6)-dimethyl-L-lysyl(20)-[histone H4] + S-adenosyl-L-homocysteine
Not balanced or not checked.

The same reaction in each source database:
- Rhea: N(6)-methyl-L-lysyl(20)-[histone H4] + S-adenosyl-L-methionine = N(6),N(6)-dimethyl-L-lysyl(20)-[histone H4] + S-adenosyl-L-homocysteine + H(+)

Names: [histone H4]-N-methyl-L-lysine(20) N-methyltransferase
EC numbers: 2.1.1.362 ([histone H4]-N-methyl-L-lysine(20) N-methyltransferase)
Source identifiers: Rhea 60348
MetaNetX MNXR171493
